EC 2.3.1.14: glutamine N-phenylacetyltransferase

Class: Transferases (EC 2.-.-.-) > Acyltransferases (EC 2.3.-.-) > Transferring groups other than amino-acyl groups (EC 2.3.1.-)
Reaction catalysed:
- phenylacetyl-CoA + L-glutamine = N(2)-phenylacetyl-L-glutamine + CoA + H(+)
Rhea reactions: phenylacetyl-CoA + L-glutamine = N(2)-phenylacetyl-L-glutamine + CoA + H(+) (RHEA:21844)
